TEX28 (testis expressed 28)
Signalling relations curated in SPIKE. Organism: Homo sapiens.

- Interacts with: EPS8 (IP) [PMID 16189514]